Reaction: UDP (MNXM1102128) + N-Acetyl-beta-D-glucosaminyl-1,2-alpha-D-mannosyl-1,3-(N-acetyl-beta-D-glucosaminyl-1,2-alpha-D-mannosyl-1,6)-(N-acetyl-beta-D-glucosaminyl-1,4)-beta-D-mannosyl-1,4-N-acetyl-beta-D-glucosaminyl-R (MNXM6345) = UDP-N-acetyl-alpha-D-glucosamine (MNXM1104529) + ((N-acetyl-D-glucosaminyl)2-(alpha-D-mannosyl)2-beta-D-mannosyl-diacetylchitobiosyl)-L-asparagine (protein) (MNXM6483)
Not balanced or not checked.
Compounds:
- UDP (MNXM1102128; chebi:58223), C9H11N2O12P2, charge -3, SMILES O=C1C=CN([C@@H]2O[C@H](COP(=O)([O-])OP(=O)([O-])[O-])[C@@H](O)[C@H]2O)C(=O)N1
- N-Acetyl-beta-D-glucosaminyl-1,2-alpha-D-mannosyl-1,3-(N-acetyl-beta-D-glucosaminyl-1,2-alpha-D-mannosyl-1,6)-(N-acetyl-beta-D-glucosaminyl-1,4)-beta-D-mannosyl-1,4-N-acetyl-beta-D-glucosaminyl-R (MNXM6345; biggM:n2m2nmasn)
- UDP-N-acetyl-alpha-D-glucosamine (MNXM1104529; chebi:57705), C17H25N3O17P2, charge -2, SMILES CC(=O)N[C@H]1[C@@H](OP(=O)([O-])OP(=O)([O-])OC[C@H]2O[C@@H](N3C=CC(=O)NC3=O)[C@H](O)[C@@H]2O)O[C@H](CO)[C@@H](O)[C@@H]1O
- ((N-acetyl-D-glucosaminyl)2-(alpha-D-mannosyl)2-beta-D-mannosyl-diacetylchitobiosyl)-L-asparagine (protein) (MNXM6483; biggM:n2m2masn)

The same reaction in each source database:
- BiGG: H+ + N-Acetyl-beta-D-glucosaminyl-1,2-alpha-D-mannosyl-1,3-(N-acetyl-beta-D-glucosaminyl-1,2-alpha-D-mannosyl-1,6)-(N-acetyl-beta-D-glucosaminyl-1,4)-beta-D-mannosyl-1,4-N-acetyl-beta-D-glucosaminyl-R + UDP C9H11N2O12P2 = ((N-acetyl-D-glucosaminyl)2-(alpha-D-mannosyl)2-beta-D-mannosyl-diacetylchitobiosyl)-L-asparagine (protein) + UDP-N-acetyl-D-glucosamine

Names: Beta-1,4-mannosyl-glycoprotein 4-beta-N-acetylglucosaminyltransferase

Source identifiers: BiGG M14NTg
MetaNetX MNXR101293
